STU2 (SGD:S000004035)
Organism: Saccharomyces cerevisiae S288C
Type: Gene Ontology causal activity model

Annotated activities:
- STU2 has microtubule binding [mutant phenotype: PMID 11553724]
- STU2 acts in mitotic spindle organization [genetic interaction: PMID 11756468]
- STU2 acts causally upstream of or within microtubule plus-end directed mitotic chromosome migration (part of mitotic metaphase chromosome alignment; occurs in kinetochore) [mutant phenotype: PMID 40385370]
Other statements:
- STU2 (active in nucleus (existence overlaps mitotic cell cycle)) [mutant phenotype: PMID 40899992]
- STU2 (located in cell cortex) [direct assay: PMID 11511347]
- STU2 (located in kinetochore) [direct assay: PMID 11511347]
- STU2 (located in spindle microtubule) [direct assay: PMID 11511347]
- STU2 (located in spindle pole body) [direct assay: PMID 9606209]